CD274: pathway-derived functional interactions
Reactome functional interaction network. Organism: Homo sapiens.

- CD274 acts on [catalysis] CD247, CD3D, CD3E, CD3G, CD4, HLA-DPA1, HLA-DPB1, HLA-DQA1, HLA-DQA2, HLA-DQB1, HLA-DQB2, HLA-DRA, HLA-DRB1, HLA-DRB3, HLA-DRB4, HLA-DRB5, TRAC, TRAV19, TRAV29DV5, TRAV8-4, TRBC1, TRBV12-3, TRBV7-9.
- CD274 acts on and is acted on by [catalysis, same complex, shared input] LCK.
- CD274 is acted on by [catalysis, same complex, shared input] CSK.
- CD274 is acted on by [expression control] RAD21, STAT3.
- CD274 is functionally linked, without direction, to [same complex, shared input] PTPN11, PTPN6.
- CD274 is inhibited by (-) [inhibition, same complex, shared input] PDCD1.